NEK9 (NIMA (never in mitosis gene a)- related kinase 9)
Signalling relations curated in SPIKE. Organism: Homo sapiens.

- Interacts with: GABARAPL1 [PMID 20562859]; GABARAP [PMID 20562859]; NEK6 (Y2H) [PMID 17145710, 17353931]; SSRP1 (IP) [PMID 16902406]; ACVR1 (IP) [PMID 15761153]; TGFBR1 (IP) [PMID 15761153]; MBP (IP) [PMID 16713569]; GABARAPL2 (Y2H) [PMID 17145710, 17353931, 20562859]